# Flavonoid Biosynthesis (SMP0012021, PW012881)

Organism: Arabidopsis thaliana
Category: Metabolite Pathway / Metabolic

## Description
Flavonoids are secondary metabolites with a 15-carbon skeleton consisting of two phenyl rings (A and B) and one heterocyclic ring (C) involved in UV filtration, symbiotic nitrogen fixation, and floral pigmentation. They may also act as chemical messengers, physiological regulators, and cell cycle inhibitors . Flavonoid biosynthesis, by which products from phenylpropanoid biosynthesis (e.g. cinnamoyl-CoA and coumaroyl-CoA) form many different flavonoid products, occurs primarily in the cytoplasm and endoplasmic reticulum. For simplicity, endoplasmic-reticulum-associated enzymes are coloured dark green in the pathway diagram. Further modifications to anthocyanins take place in the chloroplast. The majority of flavonoid derivatives are created from a common set of enzymes that form a flavonoid scaffold. Following the conversion of coumaroyl-CoA into the flavan-3-ol epiafzelechin as an example, the first reaction is catalyzed by chalcone synthase (CHS) in which coumaroyl-CoA is converted into chalconaringenin (naringenin chalcone). Second, chalcone isomerase (CHI) converts chalconaringenin into naringenin (a flavanone). Third, flavanone 3-hydroxylase (F3H), catalyzes the conversion of naringenin into aromadendrin (dihydrokaempferol). Fourth, dihydroflavonol 4-reductase (DFRA) converts aromadendrin into leucopelargonidin (a leucoanthocyanidin). Fifth, leucocyanidin oxygenase (LDOX) catalyzes the conversion of leucopelargonidin into pelargonidin (an anthocyanin). After transport into the chloroplast, pelargonidin is converted into epiafzelechin (a flavan-3-ol) by anthocyanidin reductase (ANR).

## Reactions
1. 3 Malonyl-CoA + Cinnamoyl-CoA => 3 Carbon dioxide + Pinocembrin chalcone + 4 Coenzyme A; enzyme: Chalcone synthase (TT4); EC 2.3.1.74; in Endoplasmic Reticulum
2. Pinocembrin chalcone => Pinocembrin; enzyme: Chalcone isomerase (TT5); in Endoplasmic Reticulum Membrane
3. Oxygen + Pinocembrin + Oxoglutaric acid => Carbon dioxide + Succinic acid + Pinobanksin; enzyme: Flavanone 3-hydroxylase (F3H); EC 1.14.11.9; in Cytoplasm
4. Oxygen + Oxoglutaric acid + Pinobanksin => Carbon dioxide + Water + Succinic acid + Norizalpinin; enzyme: Flavanone 3-hydroxylase (F3H); EC 1.14.11.9; in Cytoplasm
5. Cinnamoyl-CoA + Oxygen + [Reduced NADPH---hemoprotein reductase] => Water + Coumaroyl-CoA + [Oxidized NADPH---hemoprotein reductase]; enzyme: Cinnamate 4-hydroxylase (C4H); in Endoplasmic Reticulum Membrane
6. 3 Malonyl-CoA + Coumaroyl-CoA => 4 Carbon dioxide + Chalconaringenin + 3 Coenzyme A; enzyme: Chalcone synthase (TT4); in Endoplasmic Reticulum
7. Chalconaringenin => Naringenin; enzyme: Chalcone isomerase (TT5); EC 5.5.1.6; in Endoplasmic Reticulum Membrane
8. Oxygen + Naringenin + [Reduced NADPH---hemoprotein reductase] => Water + Eriodictyol + [Oxidized NADPH---hemoprotein reductase]; enzyme: Flavonoid 3'-hydroxylase (TT7); in Endoplasmic Reticulum Membrane
9. Oxygen + Eriodictyol + Oxoglutaric acid => Taxifolin + Carbon dioxide + Succinic acid; enzyme: Flavanone 3-hydroxylase (F3H); EC 1.14.11.9; in Cytoplasm
10. NADPH + Taxifolin + Hydrogen Ion => Leucocyanidin + NADP; enzyme: Dihydroflavonol 4-reductase (DFR); in Endoplasmic Reticulum Membrane
11. Oxygen + Hydrogen Ion + Oxoglutaric acid + Leucocyanidin => Carbon dioxide + 2 Water + Succinic acid + Cyanidin; enzyme: Leucoanthocyanidin dioxygenase (LDOX); in Cytoplasm
12. Transport: Cyanidin [Cytoplasm] => Cyanidin [Chloroplast]
13. Cyanidin + Hydrogen Ion + 2 NADPH => Epicatechin + 2 NADP; enzyme: Anthocyanidin reductase (BAN); in Chloroplast
14. Oxygen + Oxoglutaric acid + Leucocyanidin => Taxifolin + Carbon dioxide + Water + Succinic acid; enzyme: Leucoanthocyanidin dioxygenase (LDOX); in Cytoplasm
15. Eriodictyol + NADPH + Hydrogen Ion => Luteoforol + NADP; enzyme: Dihydroflavonol 4-reductase (DFR); in Endoplasmic Reticulum Membrane
16. Naringenin + NADPH + Hydrogen Ion => Apiforol + NADP; enzyme: Dihydroflavonol 4-reductase (DFR); EC 1.1.1.234; in Endoplasmic Reticulum Membrane
17. Oxygen + Naringenin + Oxoglutaric acid => Carbon dioxide + Succinic acid + Aromadendrin; enzyme: Flavanone 3-hydroxylase (F3H); EC 1.14.11.9; in Cytoplasm
18. Aromadendrin + NADPH + Hydrogen Ion => Leucopelargonidin + NADP; enzyme: Dihydroflavonol 4-reductase (DFR); EC 1.1.1.219; in Endoplasmic Reticulum Membrane
19. Oxygen + Leucopelargonidin + Oxoglutaric acid => Pelargonidin + Carbon dioxide + 2 Water + Succinic acid; enzyme: Leucoanthocyanidin dioxygenase (LDOX); EC 1.14.20.4; in Cytoplasm
20. Transport: Pelargonidin [Cytoplasm] => Pelargonidin [Chloroplast]
21. Hydrogen Ion + Pelargonidin + 2 NADPH => (-)-Epiafzelechin + 2 NADP; enzyme: Anthocyanidin reductase (BAN); EC 1.3.1.77; in Chloroplast
22. Oxygen + Leucopelargonidin + Oxoglutaric acid => Carbon dioxide + Water + Succinic acid + Aromadendrin; enzyme: Leucoanthocyanidin dioxygenase (LDOX); in Cytoplasm
23. Oxygen + Aromadendrin + [Reduced NADPH---hemoprotein reductase] => Water + [Oxidized NADPH---hemoprotein reductase] + Taxifolin; enzyme: Flavonoid 3'-hydroxylase (TT7); EC 1.14.14.82; in Endoplasmic Reticulum Membrane
24. 3 Malonyl-CoA + Hydrogen Ion + Coumaroyl-CoA + NADPH => 3 Carbon dioxide + Water + Isoliquiritigenin + NADP + 4 Coenzyme A; enzyme: Chalcone synthase (TT4); EC 2.3.1.74; in Endoplasmic Reticulum
25. Isoliquiritigenin => Liquiritigenin; enzyme: Chalcone isomerase (TT5); in Endoplasmic Reticulum Membrane
26. Oxygen + Oxoglutaric acid + Liquiritigenin => Carbon dioxide + Garbanzol + Succinic acid; enzyme: Flavanone 3-hydroxylase (F3H); in Cytoplasm
27. Oxygen + Garbanzol + [Reduced NADPH---hemoprotein reductase] => Water + Fustin + [Oxidized NADPH---hemoprotein reductase]; enzyme: Flavonoid 3'-hydroxylase (TT7); EC 1.1.1.219; in Endoplasmic Reticulum Membrane
28. Fustin + NADPH + Hydrogen Ion => 5-Deoxyleucocyanidin + NADP; enzyme: Dihydroflavonol 4-reductase (DFR); EC 1.1.1.219; in Endoplasmic Reticulum Membrane
29. Garbanzol + NADPH + Hydrogen Ion => 5-Deoxyleucopelargonidin + NADP; enzyme: Dihydroflavonol 4-reductase (DFR); EC 1.1.1.219; in Endoplasmic Reticulum Membrane
30. Oxygen + Liquiritigenin + [Reduced NADPH---hemoprotein reductase] => Water + Butin + [Oxidized NADPH---hemoprotein reductase]; enzyme: Flavonoid 3'-hydroxylase (TT7); in Endoplasmic Reticulum Membrane
31. Oxygen + Oxoglutaric acid + Butin => Carbon dioxide + Succinic acid + Fustin; enzyme: Flavanone 3-hydroxylase (F3H); EC 1.14.11.9; in Cytoplasm
32. Isoliquiritigenin => Butein
33. Butein => Butin; enzyme: Chalcone isomerase (TT5); EC 5.5.1.6; in Endoplasmic Reticulum Membrane
34. Coumaroyl-CoA + Shikimic acid => Coenzyme A + 4-Coumaroylshikimic acid; enzyme: Hydroxycinnamoyl-CoA shikimate/quinate hydroxycinnamoyl transferase (HCT); EC 2.3.1.133; in Cytoplasm
35. 4-Coumaroylshikimic acid + Oxygen + [Reduced NADPH---hemoprotein reductase] => Water + Dattelic acid + [Oxidized NADPH---hemoprotein reductase]; enzyme: Cytochrome P450 98A3 (CYP98A3); EC 1.14.14.96; in Endoplasmic Reticulum Membrane
36. Dattelic acid + Coenzyme A => Caffeoyl-CoA + Shikimic acid; enzyme: Hydroxycinnamoyl-CoA shikimate/quinate hydroxycinnamoyl transferase (HCT); in Cytoplasm
37. 3 Malonyl-CoA + Caffeoyl-CoA => Eriodictyol chalcone + 3 Carbon dioxide + 4 Coenzyme A; enzyme: Chalcone synthase (TT4); EC 2.3.1.74; in Endoplasmic Reticulum
38. Eriodictyol chalcone => Eriodictyol
39. Caffeoyl-CoA + S-Adenosylmethionine => Feruloyl-CoA + S-Adenosylhomocysteine; enzyme: Caffeoyl-CoA O-methyltransferase 1 (CCoAOMT1); in Cytoplasm
40. Feruloyl-CoA + 3 Malonyl-CoA => Homoeriodictyol chalcone + 3 Carbon dioxide + 4 Coenzyme A; enzyme: Chalcone synthase (TT4); EC 2.3.1.74; in Endoplasmic Reticulum
41. Homoeriodictyol chalcone => Homoeriodictyol; in Cytoplasm
42. Coumaroyl-CoA + Quinate => p-Coumaroyl quinic acid + Coenzyme A; enzyme: Hydroxycinnamoyl-CoA shikimate/quinate hydroxycinnamoyl transferase (HCT); EC 2.3.1.133; in Cytoplasm
43. Oxygen + p-Coumaroyl quinic acid + [Reduced NADPH---hemoprotein reductase] => Water + Chlorogenic acid + [Oxidized NADPH---hemoprotein reductase]; enzyme: Cytochrome P450 98A3 (CYP98A3); EC 1.14.14.96; in Endoplasmic Reticulum Membrane
44. Coenzyme A + Chlorogenic acid => Caffeoyl-CoA + Quinate; enzyme: Hydroxycinnamoyl-CoA shikimate/quinate hydroxycinnamoyl transferase (HCT); in Cytoplasm

## Linked pathways
Phenylpropanoid Biosynthesis via Cinnamoyl-CoA, Coumaroyl-CoA; Flavone and Flavonol Biosynthesis (SMP0012025) via Aromadendrin

## Proteins
Anthocyanidin reductase (BAN, Q9SEV0); Flavanone 3-hydroxylase (F3H, Q9S818); Chalcone isomerase (TT5, P41088); Cinnamate 4-hydroxylase (C4H, P92994); Chalcone synthase (TT4, P13114); Flavonoid 3'-hydroxylase (TT7, Q9SD85); Dihydroflavonol 4-reductase (DFR, P51102); Leucoanthocyanidin dioxygenase (LDOX, Q96323); Caffeoyl-CoA O-methyltransferase 1 (CCoAOMT1, O49499); Hydroxycinnamoyl-CoA shikimate/quinate hydroxycinnamoyl transferase (HCT, Q9FI78); Cytochrome P450 98A3 (CYP98A3, O22203)

## Metabolites
(-)-Epiafzelechin; 4-Coumaroylshikimic acid; 5-Deoxyleucocyanidin; 5-Deoxyleucopelargonidin; Apiforol; Aromadendrin; Butein; Butin; Caffeoyl-CoA; Carbon dioxide; Chalconaringenin; Chlorogenic acid; Cinnamoyl-CoA; Coenzyme A; Coumaroyl-CoA; Cyanidin; Dattelic acid; Epicatechin; Eriodictyol; Eriodictyol chalcone; Feruloyl-CoA; Fustin; Garbanzol; Homoeriodictyol; Homoeriodictyol chalcone; Hydrogen Ion; Isoliquiritigenin; Leucocyanidin; Leucopelargonidin; Liquiritigenin; Luteoforol; Malonyl-CoA; NADP; NADPH; Naringenin; Norizalpinin; Oxoglutaric acid; Oxygen; Pelargonidin; Pinobanksin; Pinocembrin; Pinocembrin chalcone; Quinate; S-Adenosylhomocysteine; S-Adenosylmethionine; Shikimic acid; Succinic acid; Taxifolin; Water; [Oxidized NADPH---hemoprotein reductase]; [Reduced NADPH---hemoprotein reductase]; p-Coumaroyl quinic acid

## References
PMID 23473981, PMID 20006535, PMID 20457455, PMID 1354004, PMID 10835405, PMID 12411612, PMID 9501997, PMID 27862469, PMID 9112784, PMID 10617198, PMID 10504561